iEC1364_W: genome-scale metabolic model of Escherichia coli W
A model in the BiGG Models knowledgebase.

The model has 2764 reactions, 1927 metabolites and 1363 genes. Metabolites by compartment: cytosol 1110, periplasm 476, extracellular space 341.
The model file names no subsystems; reactions are grouped by the subsystem or pathway that their identifiers have in BiGG, VMH, KEGG or MetaCyc, so a group may be only a fragment of its pathway.

Subsystems (reactions, genes):
- Extracellular exchange: 336, 0
- Transport, Inner Membrane: 327, 248
- Transport, Outer Membrane Porin: 281, 9
- Glycerophospholipid metabolism: 248, 26
- Cofactor and Prosthetic Group Biosynthesis: 227, 179
- Alternate Carbon Metabolism: 199, 175
- Nucleotide Salvage Pathway: 142, 77
- Cell Envelope Biosynthesis: 131, 49
- Inorganic Ion Transport and Metabolism: 111, 78
- Reactions with no subsystem: 80, 39
- Lipopolysaccharide Biosynthesis / Recycling: 67, 49
- Membrane Lipid Metabolism: 60, 15
- Oxidative Phosphorylation: 54, 99
- Arginine and proline metabolism: 47, 43
- Transport, Outer Membrane: 45, 23
- Murein Recycling: 38, 29
- Transport: 27, 11
- Purine and Pyrimidine Biosynthesis: 25, 22
- Tyrosine, Tryptophan, and Phenylalanine Metabolism: 24, 26
- Glycolysis / Gluconeogenesis: 23, 34
- tRNA charging: 22, 24
- Threonine and Lysine Metabolism: 19, 20
- Valine, leucine, and isoleucine metabolism: 16, 15
- Nitrogen metabolism: 15, 19
- Murein Biosynthesis: 15, 10
- Citric Acid Cycle: 14, 22
- Methionine Metabolism: 14, 14
- Glycine and Serine Metabolism: 14, 15
- Cysteine Metabolism: 13, 25
- Pentose phosphate pathway: 12, 15
- Pyruvate metabolism: 11, 40
- Aromatic Acid Breakdown: 11, 14
- Alanine and Aspartate Metabolism: 10, 13
- Histidine metabolism: 10, 9
- Methylglyoxal Metabolism: 9, 8
- Folate Metabolism: 9, 10
- Intracellular demand: 8, 0
- Anaplerotic Reactions: 8, 10
- Glutamate metabolism: 6, 11
- Biomass and maintenance functions: 4, 2
- Glyoxylate Metabolism: 4, 4
- Alternate Carbon source: 4, 6
- penicillin breakdown: 3, 5
- Alternate Carbon: 2, 1
- ROS Detoxification: 2, 4
- Benzoate degradation: 1, 1
- Glycine, serine and threonine metabolism: 1, 1
- Alternate Carbon and Nitrogen source, Amines and Polyamines Metabolism: 1, 1
- Other Amino Acid Metabolism: 1, 1
- Iron uptake and metabolism: 1, 3
- Sulfite metabolism: 1, 1
- Glutathione metabolism: 1, 1
- Butanoate metabolism: 1, 2
- Selenoamino acid metabolism: 1, 1
- superoxide radicals degradation: 1, 1
- Cofactor and Prosthetic Group Metabolism: 1, 4
- Nucleotides and nucleic acids: 1, 0
- Phenylalanine metabolism: 1, 5
- Phenylacetyl-CoA pathway: 1, 3
- 4 hydroxyphenylacetate catabolism: 1, 1
- Styrene degradation: 1, 2
- Aminosugar metabolism: 1, 1

Biomass reaction E. coli biomass objective function (iJO1366) - WT - with 53.95 GAM estimate: 0.000223 10-Formyltetrahydrofolate [cytosol] + 0.000223 2-Demethylmenaquinol 8 [cytosol] + 2.5e-05 [2Fe-2S] iron-sulfur cluster [cytosol] + 0.000248 [4Fe-4S] iron-sulfur cluster [cytosol] + 0.000223 5-Methyltetrahydrofolate [cytosol] + 0.000279 Acetyl-CoA [cytosol] + 0.000223 Adenosylcobalamin [cytosol] + 0.499149 L-Alanine [cytosol] + 0.000223 S-Adenosyl-L-methionine [cytosol] + 0.28742 L-Arginine [cytosol] + 0.234232 L-Asparagine [cytosol] + 0.234232 L-Aspartate [cytosol] + 54.12 ATP [cytosol] + 0.000116 Bis-molybdopterin guanine dinucleotide [cytosol] + 2e-06 Biotin [cytosol] + 0.004952 Calcium [cytosol] + 0.000223 Chorismate [cytosol] + 0.004952 Chloride [cytosol] + 0.002944 Cardiolipin (tetrahexadecanoyl, n-C16:0) [periplasm] + 0.00229 Cardiolipin (tetrahexadec-9-enoyl, n-C16:1) [periplasm] + 0.00118 Cardiolipin (tetraoctadec-11-enoyl, n-C18:1) [periplasm] + 0.000168 Coenzyme A [cytosol] + 2.4e-05 Co2+ [cytosol] + 0.008151 Core oligosaccharide lipid A [extracellular space] + 0.129799 CTP [cytosol] + 0.000674 Copper [cytosol] + 0.088988 L-Cysteine [cytosol] + 0.024805 DATP [cytosol] + 0.025612 DCTP [cytosol] + 0.025612 DGTP [cytosol] + 0.024805 DTTP [cytosol] + 0.000223 Enterochelin [cytosol] + 0.000223 Flavin adenine dinucleotide oxidized [cytosol] + 0.006388 Fe2+ [cytosol] + 0.007428 Iron (Fe3+) [cytosol] + 0.255712 L-Glutamine [cytosol] + 0.255712 L-Glutamate [cytosol] + 0.595297 Glycine [cytosol] + 0.154187 Glycogen [cytosol] + 0.000223 Reduced glutathione [cytosol] + 0.209121 GTP [cytosol] + 48.7529 H2O [cytosol] + 0.000223 Heme O [cytosol] + 0.092056 L-Histidine [cytosol] + 0.282306 L-Isoleucine [cytosol] + 0.18569 Potassium [cytosol] + 0.437778 L-Leucine [cytosol] + 3e-06 Lipoate (protein bound) [cytosol] + 0.333448 L-Lysine [cytosol] + 3.1e-05 Malonyl CoA [cytosol] + 0.149336 L-Methionine [cytosol] + 0.008253 Magnesium [cytosol] + 0.000223 5,10-Methylenetetrahydrofolate [cytosol] + 0.000658 Manganese [cytosol] + 7e-06 Molybdate [cytosol] + 7e-06 Molybdopterin cytosine dinucleotide [cytosol] + 7e-06 Molybdopterin guanine dinucleotide [cytosol] + 0.000223 Menaquinol 8 [cytosol] + 0.001345 Two linked disacharide tripeptide murein units (uncrosslinked, middle of chain) [periplasm] + 0.000605 Two disacharide linked murein units, tripeptide crosslinked tetrapeptide (A2pm->D-ala) (middle of chain) [periplasm] + 0.005381 Two linked disacharide tetrapeptide murein units (uncrosslinked, middle of chain) [periplasm] + 0.005448 Two disacharide linked murein units, tetrapeptide corsslinked tetrapeptide (A2pm->D-ala) (middle of chain) [periplasm] + 0.000673 Three disacharide linked murein units (tetrapeptide crosslinked tetrapeptide (A2pm->D-ala) & tetrapeptide corsslinked tetrapeptide (A2pm->D-ala)) (middle of chain) [periplasm] + 0.001787 Nicotinamide adenine dinucleotide [cytosol] + 4.5e-05 Nicotinamide adenine dinucleotide - reduced [cytosol] + 0.000112 Nicotinamide adenine dinucleotide phosphate [cytosol] + 0.000335 Nicotinamide adenine dinucleotide phosphate - reduced [cytosol] + 0.012379 Ammonium [cytosol] + 0.000307 Nickel [cytosol] + 0.012366 Phosphatidylethanolamine (dihexadecanoyl, n-C16:0) [cytosol] + 0.031798 Phosphatidylethanolamine (dihexadecanoyl, n-C16:0) [periplasm] + 0.009618 Phosphatidylethanolamine (dihexadec-9enoyl, n-C16:1) [cytosol] + 0.024732 Phosphatidylethanolamine (dihexadec-9enoyl, n-C16:1) [periplasm] + 0.004957 Phosphatidylethanolamine (dioctadec-11-enoyl, n-C18:1) [cytosol] + 0.012747 Phosphatidylethanolamine (dioctadec-11-enoyl, n-C18:1) [periplasm] + 0.005707 Phosphatidylglycerol (dihexadecanoyl, n-C16:0) [cytosol] + 0.004892 Phosphatidylglycerol (dihexadecanoyl, n-C16:0) [periplasm] + 0.004439 Phosphatidylglycerol (dihexadec-9-enoyl, n-C16:1) [cytosol] + 0.003805 Phosphatidylglycerol (dihexadec-9-enoyl, n-C16:1) [periplasm] + 0.002288 Phosphatidylglycerol (dioctadec-11-enoyl, n-C18:1) [cytosol] + 0.001961 Phosphatidylglycerol (dioctadec-11-enoyl, n-C18:1) [periplasm] + 0.180021 L-Phenylalanine [cytosol] + 0.000223 Protoheme [cytosol] + 0.214798 L-Proline [cytosol] + 0.03327 Putrescine [cytosol] + 0.000223 Pyridoxal 5'-phosphate [cytosol] + 0.000223 Ubiquinol-8 [cytosol] + 0.000223 Riboflavin [cytosol] + 0.209684 L-Serine [cytosol] + 0.000223 Siroheme [cytosol] + 0.004126 Sulfate [cytosol] + 0.006744 Spermidine [cytosol] + 9.8e-05 Succinyl-CoA [cytosol] + 0.000223 5,6,7,8-Tetrahydrofolate [cytosol] + 0.000223 Thiamine diphosphate [cytosol] + 0.246506 L-Threonine [cytosol] + 0.055234 L-Tryptophan [cytosol] + 0.133993 L-Tyrosine [cytosol] + 5.5e-05 Undecaprenyl diphosphate [cytosol] + 0.140101 UTP [cytosol] + 0.411184 L-Valine [cytosol] + 0.000324 Zinc [cytosol] => 53.95 ADP [cytosol] + 53.95 H+ [cytosol] + 53.9459 Phosphate [cytosol] + 0.749831 Diphosphate [cytosol]

Biomass reaction E. coli biomass objective function (iJO1366) - core - with 53.95 GAM estimate: 0.000223 10-Formyltetrahydrofolate [cytosol] + 2.6e-05 [2Fe-2S] iron-sulfur cluster [cytosol] + 0.000223 2-Octaprenyl-6-hydroxyphenol [cytosol] + 0.00026 [4Fe-4S] iron-sulfur cluster [cytosol] + 0.513689 L-Alanine [cytosol] + 0.000223 S-Adenosyl-L-methionine [cytosol] + 0.295792 L-Arginine [cytosol] + 0.241055 L-Asparagine [cytosol] + 0.241055 L-Aspartate [cytosol] + 54.1248 ATP [cytosol] + 0.000122 Bis-molybdopterin guanine dinucleotide [cytosol] + 2e-06 Biotin [cytosol] + 0.005205 Calcium [cytosol] + 0.005205 Chloride [cytosol] + 0.000576 Coenzyme A [cytosol] + 2.5e-05 Co2+ [cytosol] + 0.133508 CTP [cytosol] + 0.000709 Copper [cytosol] + 0.09158 L-Cysteine [cytosol] + 0.026166 DATP [cytosol] + 0.027017 DCTP [cytosol] + 0.027017 DGTP [cytosol] + 0.026166 DTTP [cytosol] + 0.000223 Flavin adenine dinucleotide oxidized [cytosol] + 0.006715 Fe2+ [cytosol] + 0.007808 Iron (Fe3+) [cytosol] + 0.26316 L-Glutamine [cytosol] + 0.26316 L-Glutamate [cytosol] + 0.612638 Glycine [cytosol] + 0.215096 GTP [cytosol] + 48.6015 H2O [cytosol] + 0.094738 L-Histidine [cytosol] + 0.290529 L-Isoleucine [cytosol] + 0.195193 Potassium [cytosol] + 0.019456 KDO(2)-lipid IV(A) [extracellular space] + 0.450531 L-Leucine [cytosol] + 0.343161 L-Lysine [cytosol] + 0.153686 L-Methionine [cytosol] + 0.008675 Magnesium [cytosol] + 0.000223 5,10-Methylenetetrahydrofolate [cytosol] + 0.000691 Manganese [cytosol] + 7e-06 Molybdate [cytosol] + 0.013894 Two disacharide linked murein units, pentapeptide crosslinked tetrapeptide (A2pm->D-ala) (middle of chain) [periplasm] + 0.001831 Nicotinamide adenine dinucleotide [cytosol] + 0.000447 Nicotinamide adenine dinucleotide phosphate [cytosol] + 0.013013 Ammonium [cytosol] + 0.000323 Nickel [cytosol] + 0.017868 Phosphatidylethanolamine (dihexadecanoyl, n-C16:0) [cytosol] + 0.045946 Phosphatidylethanolamine (dihexadecanoyl, n-C16:0) [periplasm] + 0.054154 Phosphatidylethanolamine (dihexadec-9enoyl, n-C16:1) [cytosol] + 0.02106 Phosphatidylethanolamine (dihexadec-9enoyl, n-C16:1) [periplasm] + 0.185265 L-Phenylalanine [cytosol] + 0.000223 Protoheme [cytosol] + 0.221055 L-Proline [cytosol] + 0.000223 Pyridoxal 5'-phosphate [cytosol] + 0.000223 Riboflavin [cytosol] + 0.215792 L-Serine [cytosol] + 0.000223 Siroheme [cytosol] + 0.004338 Sulfate [cytosol] + 0.000223 5,6,7,8-Tetrahydrofolate [cytosol] + 0.000223 Thiamine diphosphate [cytosol] + 0.253687 L-Threonine [cytosol] + 0.056843 L-Tryptophan [cytosol] + 0.137896 L-Tyrosine [cytosol] + 5.5e-05 Undecaprenyl diphosphate [cytosol] + 0.144104 UTP [cytosol] + 0.423162 L-Valine [cytosol] + 0.000341 Zinc [cytosol] => 53.95 ADP [cytosol] + 53.95 H+ [cytosol] + 53.9457 Phosphate [cytosol] + 0.773903 Diphosphate [cytosol]